AGL15 regulon
Arabidopsis thaliana, ATRM (Arabidopsis Transcriptional Regulatory Map)

Regulator gene: AT5G13790, AGAMOUS-like 15

Activated targets (3):
- GA2OX6 (AT1G02400), gibberellin 2-oxidase 6: PMID 15084721, 18305206, 12472697
- SERK1 (AT1G71830), somatic embryogenesis receptor-like kinase 1: PMID 17630293
- MYB17 (AT3G61250), myb domain protein 17: PMID 19232308

Repressed targets (6):
- AtCSP4 (AT2G21060), glycine-rich protein 2B: PMID 19269998
- DTA2 (AT2G45830), downstream target of AGL15 2: PMID 12472697
- AGL18 (AT3G57390), AGAMOUS-like 18: PMID 17999645, 18305206
- CBF2 (AT4G25470), C-repeat/DRE binding factor 2: PMID 17999645
- ATCSP2 (AT4G38680), glycine rich protein 2: PMID 19269998
- SAG12 (AT5G45890), senescence-associated gene 12: PMID 12226488
